Reaction: 3-methylbutanoyl-CoA + 3-(2-methylbutanoyl)-4-(3-methylbutanoyl)sucrose = 3-(2-methylbutanoyl)-3',4-di(3-methylbutanoyl)sucrose + CoA
Mass and charge balanced.

The same reaction in each source database:
- MetaCyc: 3-(2-methylbutanoyl)-4-(3-methylbutanoyl)sucrose + 3-methylbutanoyl-CoA => 3-(2-methylbutanoyl)-3',4-di(3-methylbutanoyl)sucrose + coenzyme A

Names: sucrose-3-(2-methyl)butanoyl-4-isovaleroyl-3'-isovaleroyltransferase
EC numbers: 2.3.1
Source identifiers: MetaCyc RXN18C3-34
MetaNetX MNXR165301
